Receptor: ITPR3R2
Organism: Mus musculus

Ligands in cell-cell communication lists:
Itpr3 (Inositol 1,4,5-trisphosphate-gated calcium channel ITPR3): listed by Cain 2020